L-phenylalanine biosynthesis in Mycolicibacterium smegmatis (strain ATCC 700084 / mc(2)155) (Mycobacterium smegmatis)

Class: Amino-acid biosynthesis

Sub-pathway: phenylpyruvate from prephenate
Step 1 of 1: Prephenate dehydratase, gene pheA (MSMEG_6418), UniProt A0R643, EC 4.2.1.51
  prephenate + H(+) = 3-phenylpyruvate + CO2 + H2O [RHEA:21648]
